MNXR157029: 5 phenylvaleric acid exchange

Reaction: 5 phenylvaleric acid (MNXM1093971) [side 1] = 5 phenylvaleric acid (MNXM1093971) [side 2]
Mass and charge balanced. Transport between compartments.

The same reaction in each source database:
- BiGG EX_phept_e (5 phenylvaleric acid exchange): 5 phenylvaleric acid [model boundary] = 5 phenylvaleric acid [extracellular]
- BiGG PHEPTtexi (5 Phenylvaleric acid transport via diffusion extracellular to periplasm): 5 phenylvaleric acid [periplasm] = 5 phenylvaleric acid [extracellular]
